Plekha2, pleckstrin homology domain-containing, family A (phosphoinositide binding specific) member 2 (Mus musculus)
============================================================

Lipid-related gene in the LIPID MAPS Proteome Database (LMP002465). Gene ID 83436. UniProt Q9ERS5.

Synonyms: 6430512N22Rik; AI851530; AU041791; TAPP2; W91773
Alternate names: pleckstrin homology domain-containing family A member 2; TAPP-2; PH domain-containing adaptor PHAD47; tandem PH domain-containing protein 2; PH domain-containing family A member 2; pleckstrin homology domain-containing, family A (phosphoinositide binding specific) member 2andem PH Domain containing protein 2
Map Location: 8 A2 8
Function: Binds specifically to phosphatidylinositol 3,4- diphosphate (PtdIns3,4P2), but not to other phosphoinositides. May recruit other proteins to the plasma membrane. {ECO:0000269 PubMed:12101241, ECO:0000269 PubMed:14516276}.
Similarity: Contains 2 PH domains. {ECO:0000255 PROSITE- ProRule:PRU00145}.
Subcellular Location: Cytoplasm {ECO:0000269 PubMed:12101241}. Cell membrane {ECO:0000269 PubMed:12101241}; Peripheral membrane protein {ECO:0000269 PubMed:12101241}. Nucleus {ECO:0000269 PubMed:12101241}. Note=Locates to the plasma membrane after treatments that stimulate the production of PtdIns3,4P2.
Subunit: Binds MPDZ and PTPN13.
GO function: 1-phosphatidylinositol binding (IDA); PDZ domain binding (IPI)
GO component: cytoplasm (IEA); nucleus (IEA); plasma membrane (IEA)
Domains: Pleckstrin homology domain; Pleckstrin homology-like domain